Organism: Homo sapiens
Modification: phosphorylation

Substrates and sites (the sources may list a subunit or partner of the modifying enzyme):
1. F8: Ser1656 [SIGNOR; PMID 8427963]
2. FGF14: Ser228 [SIGNOR; PMID 26917740]; Ser230 [SIGNOR; PMID 26917740]
3. SCN2A: Ser1112 [SIGNOR; PMID 19064667]; Ser1124 [SIGNOR; PMID 19064667]; Ser1126 [SIGNOR; PMID 19064667]

Enzyme: CSNK2A3
Protein name: Casein kinase II subunit alpha 3